Protein-L-serine-or-L-threonine (cpd37209) in ModelSEED biochemistry

formula C3H5NO2R3, charge 1; SMILES *[NH2+][C@H](C(*)=O)C(*)O

Synonyms: a [protein] Ser/Thr; a [protein]-(L-serine/L-threonine); a [protein]-L-serine/L-threonine

MetaCyc Protein-L-serine-or-L-threonine

Formed in:
- H2O + Protein-Ser-or-Thr-phosphate <=> Phosphate + Protein-L-serine-or-L-threonine (rxn48155, EC 3.1.3.16)
- H2O + Core1 <=> beta-D-Galactopyranosyl-(1->3)-N-acetyl-D-galactosamine + Protein-L-serine-or-L-threonine (rxn57262)
- H2O + D-Glc-NAc--Glycoproteins <=> N-Acetyl-D-glucosamine + Protein-L-serine-or-L-threonine (rxn59001)
- H2O + D-Gal-NAc--Glycoproteins <=> N-acetyl-D-galactosamine + Protein-L-serine-or-L-threonine (rxn59026)
Consumed in:
- CPD-171 + Protein-L-serine-or-L-threonine <=> H+ + DOLICHOLP + O-D-MANNOSYL-PROTEIN (rxn46652, EC 2.4.1.109)
- ATP + Protein-L-serine-or-L-threonine <=> ADP + H+ + Protein-Ser-or-Thr-phosphate (rxn48174, EC 2.7.11.1, 2.7.11.12)
- ATP + Protein-L-serine-or-L-threonine <=> PPi + an O-(5'-adenylyl)-L-serine/L-threonine-[protein] (rxn57432)
- GDP-beta-L-fucose + Protein-L-serine-or-L-threonine <=> GDP + H+ + a [protein]-3-O-alpha-L-fucosy-(L-serine/L-threonine) (rxn60221)
- UDP-GalNAc + Protein-L-serine-or-L-threonine <=> UDP + H+ + D-Gal-NAc--Glycoproteins (rxn60248)
- UDP-N-acetylglucosamine + Protein-L-serine-or-L-threonine <=> UDP + H+ + D-Glc-NAc--Glycoproteins (rxn60387)